Agap1 (MGI:MGI:2653690)
Organism: Mus musculus
Type: Gene Ontology causal activity model

Annotated activities:
- Agap1 has GTPase activity [sequence orthology: PMID 12640130]
Other statements:
- Agap1 (located in cytosol) [sequence orthology: PMID 12640130]